SDHAF1
Organism: Homo sapiens
Identifier: A6NFY7
Protein name: Succinate dehydrogenase assembly factor 1, mitochondrial

Regulation collected from pathway and interaction resources:
- Binding partners, no direction known: HSCB [HINT, IntAct; PMID 24606901, 26749241, 28380382]

Intercellular roles and location: intracellular